HTH-type transcriptional regulator CysB (cysB, b1275, UniProt P0A9F3); also called Cys regulon transcriptional activator

Organism: Escherichia coli K-12 MG1655
Specific function: This protein is a positive regulator of gene expression for the cysteine regulon, a system of 10 or more loci involved in the biosynthesis of L-cysteine from inorganic sulfate. The inducer for cysB is N-acetylserine. CysB inhibits its own transcription. This protein is a positive regulator of gene expression for the cysteine regulon, a system of 10 or more loci involved in the biosynthesis of L-cysteine from inorganic sulfate. The inducer for cysB is N-acetylserine. CysB inhibits its own transcription.

Metabolites
N-Acetylserine

References
PMID 9097039, PMID 9278503, PMID 16738553, PMID 3032952, PMID 1541275, PMID 2182030